Organism: Rhodococcus erythropolis (Arthrobacter picolinophilus)

Member: Proteasome-associated ATPase, gene arc, UniProt O50202
  Regulation: ATPase activity is inhibited by N-ethylmaleimide (NEM) but not by sodium azide.
  Function: ATPase which is responsible for recognizing, binding, unfolding and translocation of pupylated proteins into the bacterial 20S proteasome core particle. May be essential for opening the gate of the 20S proteasome via an interaction with its C-terminus, thereby allowing substrate entry and access to the site of proteolysis. Thus, the C-termini of the proteasomal ATPase may function like a 'key in a lock' to induce gate opening and therefore regulate proteolysis.
  Evidence for the pathway: by sequence model
Member: Pup deamidase/depupylase, gene dop, UniProt Q53081, EC 3.4.-.-, 3.5.1.119
  [prokaryotic ubiquitin-like protein]-C-terminal-L-glutamine + H2O = [prokaryotic ubiquitin-like protein]-C-terminal-L-glutamate + NH4(+) [RHEA:47952]
  Cofactors: ATP
  Function: Specifically catalyzes the deamidation of the C-terminal glutamine of the prokaryotic ubiquitin-like protein Pup to glutamate, thereby rendering Pup competent for conjugation. Also displays depupylase (DPUP) activity, removing conjugated Pup from target proteins; is thus involved in the recycling of Pup and may function similarly to deubiquitinases (DUBs) in eukaryotes to prevent or promote proteasomal degradation of certain proteins.
Member: Pup--protein ligase 1, gene pafA1, UniProt P72263, EC 6.3.1.19
  ATP + [prokaryotic ubiquitin-like protein]-L-glutamate + [protein]-L-lysine = ADP + phosphate + N(6)-([prokaryotic ubiquitin-like protein]-gamma-L-glutamyl)-[protein]-L-lysine.
  Function: Catalyzes the covalent attachment of the prokaryotic ubiquitin-like protein modifier Pup to the proteasomal substrate proteins, thereby targeting them for proteasomal degradation. This tagging system is termed pupylation. The ligation reaction involves the side-chain carboxylate of the C-terminal glutamate of Pup and the side-chain amino group of a substrate lysine.
  Evidence for the pathway: by sequence model
Member: Pup--protein ligase 2, gene pafA2, UniProt P72270, EC 6.3.1.19
  ATP + [prokaryotic ubiquitin-like protein]-L-glutamate + [protein]-L-lysine = ADP + phosphate + N(6)-([prokaryotic ubiquitin-like protein]-gamma-L-glutamyl)-[protein]-L-lysine.
  Evidence for the pathway: by sequence model
Member: Proteasome subunit alpha 1, gene prcA1, UniProt Q53080
  Regulation: The formation of the proteasomal ATPase ARC-20S proteasome complex, likely via the docking of the C-termini of ARC into the intersubunit pockets in the alpha-rings, may trigger opening of the gate for substrate entry. Interconversion between the open-gate and close-gate conformations leads to a dynamic regulation of the 20S proteasome proteolysis activity.
  Location: Cytoplasm
  Function: Component of the proteasome core, a large protease complex with broad specificity involved in protein degradation. The R.erythropolis proteasomes are able to cleave oligopeptides after Tyr, Phe and Leu, very poorly after Arg but not after Glu. Thus, displays chymotrypsin-like activity, low trypsin-like activity but no caspase-like activity.
  Evidence for the pathway: by sequence model
Member: Proteasome subunit alpha 2, gene prcA2, UniProt Q53084
  Regulation: The formation of the proteasomal ATPase ARC-20S proteasome complex, likely via the docking of the C-termini of ARC into the intersubunit pockets in the alpha-rings, may trigger opening of the gate for substrate entry. Interconversion between the open-gate and close-gate conformations leads to a dynamic regulation of the 20S proteasome proteolysis activity.
  Location: Cytoplasm
  Function: Component of the proteasome core, a large protease complex with broad specificity involved in protein degradation. The R.erythropolis proteasomes are able to cleave oligopeptides after Tyr, Phe and Leu, very poorly after Arg but not after Glu. Thus, displays chymotrypsin-like activity, low trypsin-like activity but no caspase-like activity.
  Evidence for the pathway: by sequence model
Member: Proteasome subunit beta 1, gene prcB1, UniProt Q53079, EC 3.4.25.1
  Cleavage of peptide bonds with very broad specificity. PMID:7583123, PMID:9000518
  Regulation: The formation of the proteasomal ATPase ARC-20S proteasome complex, likely via the docking of the C-termini of ARC into the intersubunit pockets in the alpha-rings, may trigger opening of the gate for substrate entry. Interconversion between the open-gate and close-gate conformations leads to a dynamic regulation of the 20S proteasome proteolysis activity.
  Location: Cytoplasm
  Evidence for the pathway: by sequence model
Member: Proteasome subunit beta 2, gene prcB2, UniProt Q53083, EC 3.4.25.1
  Cleavage of peptide bonds with very broad specificity. PMID:7583123, PMID:9000518
  Regulation: The formation of the proteasomal ATPase ARC-20S proteasome complex, likely via the docking of the C-termini of ARC into the intersubunit pockets in the alpha-rings, may trigger opening of the gate for substrate entry. Interconversion between the open-gate and close-gate conformations leads to a dynamic regulation of the 20S proteasome proteolysis activity.
  Location: Cytoplasm
  Function: Component of the proteasome core, a large protease complex with broad specificity involved in protein degradation. The R.erythropolis proteasomes are able to cleave oligopeptides after Tyr, Phe and Leu, very poorly after Arg but not after Glu. Thus, displays chymotrypsin-like activity, low trypsin-like activity but no caspase-like activity.
  Evidence for the pathway: by sequence model
Member: Prokaryotic ubiquitin-like protein Pup 1, gene pup1, UniProt Q53078
  Function: Protein modifier that is covalently attached to lysine residues of substrate proteins, thereby targeting them for proteasomal degradation. The tagging system is termed pupylation.
  Evidence for the pathway: by sequence model
Member: Prokaryotic ubiquitin-like protein Pup 2, gene pup2, UniProt Q53082
  Function: Protein modifier that is covalently attached to lysine residues of substrate proteins, thereby targeting them for proteasomal degradation. The tagging system is termed pupylation.
  Evidence for the pathway: by sequence model

Pathway: proteasomal Pup-dependent pathway (protein degradation) in Rhodococcus erythropolis (Arthrobacter picolinophilus).
